ARG2: pathway-derived functional interactions
Reactome functional interaction network. Organism: Homo sapiens.

- ARG2 is functionally linked, without direction, to [same complex, shared input] CLPP, CLPX, LONP1.